Reaction: H2O + 1D-myo-Inositol 1-phosphate <-> Phosphate + myo-Inositol (SABIO-RK)

Actinidia deliciosa: inositol-phosphate phosphatase (EC 3.1.3.25), Q5U789. Source: A highly specific L-galactose-1-phosphate phosphatase on the path to ascorbate biosynthesis (PMID 15550539).
  - 1D-myo-Inositol 1-phosphate + H2O => Phosphate + myo-Inositol; cofactor Mg2+; rate law Michaelis-Menten; recombinant; pH 7, 30 °C; concentration(Mg2+) 0.002 M, Km(1D-myo-Inositol 1-phosphate) 0.00033 ± 2e-05 M, concentration(1D-myo-Inositol 1-phosphate) 0.0002 M
Archaeoglobus fulgidus: inositol-phosphate phosphatase (EC 3.1.3.25).
  - 1D-myo-Inositol 1-phosphate + H2O => myo-Inositol + Phosphate; pH 8, 85 °C; Km(1D-myo-Inositol 1-phosphate) 0.00011 ± 2e-05 M, kcat 2.5 ± 0.1 s^-1
Bos taurus: inositol-phosphate phosphatase (EC 3.1.3.25).
  - 1D-myo-Inositol 1-phosphate + H2O => Phosphate + myo-Inositol; rate law Michaelis-Menten; recombinant; pH 8, 37 °C; concentration(1D-myo-Inositol 1-phosphate) 0.0002 to 0.001 M, Km(1D-myo-Inositol 1-phosphate) 0.00016 ± 2e-05 M, Vmax 0.0002217 ± 1.5e-05 mol s^-1 g^-1
  - 1D-myo-Inositol 1-phosphate + H2O => myo-Inositol + Phosphate; rate law Uncompetitive inhibition; recombinant; pH 8, 37 °C; Ki(Li+) 2.6e-07 M
Bos taurus: inositol-phosphate phosphatase (EC 3.1.3.25), IMPA1 (P20456). Source: cDNA cloning of human and rat brain myo-inositol monophosphatase. Expression and characterization of the human recombinant enzyme (PMID 1377913).
  - H2O + 1D-myo-Inositol 1-phosphate => myo-Inositol + Phosphate; tissue brain; inhibited by Phosphate; rate law Competitive inhibition; recombinant; pH 8, 37 °C; Ki(Phosphate) 0.0005 M
  - H2O + 1D-myo-Inositol 1-phosphate => myo-Inositol + Phosphate; tissue brain; inhibited by (1S)-phosphoryloxy-(2R,4S)-dihydroxycyclohexane; rate law Competitive inhibition; recombinant; pH 8, 37 °C; Ki((1S)-phosphoryloxy-(2R,4S)-dihydroxycyclohexane) 1.1e-06 M
Bos taurus: inositol-phosphate phosphatase (EC 3.1.3.25), IMPA1 (P20456). Source: The purification and properties of myo-inositol monophosphatase from bovine brain (PMID 2833231).
  - 1D-myo-Inositol 1-phosphate + H2O => Phosphate + myo-Inositol; tissue brain; cofactor Mg2+; rate law Michaelis-Menten; pH 8, 37 °C; Km(1D-myo-Inositol 1-phosphate) 0.00016 ± 2e-05 M, Vmax 0.0002217 ± 1.5e-05 mol s^-1 g^-1, concentration(Mg2+) 0.003 M, concentration(1D-myo-Inositol 1-phosphate) 0.0002 to 0.001 M
  - 1D-myo-Inositol 1-phosphate + H2O => Phosphate + myo-Inositol; tissue brain; cofactor Mg2+; rate law Michaelis-Menten; pH 8, 37 °C; Km(1D-myo-Inositol 1-phosphate) 0.00016 ± 2e-05 M, concentration(Mg2+) 0.003 M, Vmax 0.0002117 ± 8.333e-06 mol s^-1 g^-1, concentration(1D-myo-Inositol 1-phosphate) 0.0002 to 0.001 M
  - 1D-myo-Inositol 1-phosphate + H2O => myo-Inositol + Phosphate; tissue brain; inhibited by Zn2+; cofactor Mg2+; rate law Competitive inhibition; pH 8, 37 °C; concentration(1D-myo-Inositol 1-phosphate) 0.0002 to 0.001 M, concentration(Mg2+) 0.003 M, Ki(Zn2+) 2e-06 M
  - 1D-myo-Inositol 1-phosphate + H2O => Phosphate + myo-Inositol; tissue brain; cofactor Mg2+; rate law Competitive product inhibition; pH 8, 37 °C; concentration(1D-myo-Inositol 1-phosphate) 0.0002 to 0.001 M, concentration(Mg2+) 0.003 M, Ki(Phosphate) 0.00052 M
  - H2O + 1D-myo-Inositol 1-phosphate => Phosphate + myo-Inositol; tissue brain; inhibited by Li+; cofactor Mg2+; rate law Uncompetitive inhibition; pH 8, 37 °C; concentration(1D-myo-Inositol 1-phosphate) 0.0002 to 0.001 M, Ki(Li+) 0.001 M, concentration(Mg2+) 0.003 M
Bos taurus: inositol-phosphate phosphatase (EC 3.1.3.25), IMPA1 (P20456). Source: Purification and properties of myo-inositol-1-phosphatase from bovine brain (PMID 2845918).
  - H2O + 1D-myo-Inositol 1-phosphate => Phosphate + myo-Inositol; tissue brain; cofactor Mg2+; rate law Michaelis-Menten; pH 8, 37 °C; concentration(Mg2+) 0.002 M, concentration(1D-myo-Inositol 1-phosphate) 0 to 0.001 M, Km(1D-myo-Inositol 1-phosphate) 0.000125 ± 1.8e-05 M
  - 1D-myo-Inositol 1-phosphate + H2O => myo-Inositol + Phosphate; tissue brain; inhibited by Li+; cofactor Mg2+; rate law Uncompetitive inhibition; pH 8, 37 °C; concentration(1D-myo-Inositol 1-phosphate) 4e-05 to 0.00022 M, concentration(Mg2+) 0.002 M, Ki(Li+) 0.00061 ± 4e-05 M, concentration(Li+) 0 to 0.002 M
Bos taurus: inositol-1,4-bisphosphate 1-phosphatase (EC 3.1.3.57), INPP1 (P21327). Source: Inositol polyphosphate 1-phosphatase from calf brain. Purification and inhibition by Li+, Ca2+, and Mn2+ (PMID 2824473).
  - 1D-myo-Inositol 1-phosphate + H2O => myo-Inositol + Phosphate; tissue brain; inhibited by Li+; rate law Inhibition; pH 7.8, 37 °C; concentration(1D-myo-Inositol 1-phosphate) 5e-06 to 2.5e-05 M, Ki(Li+) 0.00075 M, concentration(unknown compound) 8e-06 to 0.0024 mg/ml
Escherichia coli: inositol-phosphate phosphatase (EC 3.1.3.25).
  - H2O + 1D-myo-Inositol 1-phosphate => myo-Inositol + Phosphate; pH 8, 37 °C; kcat 6.5 ± 0.4 s^-1, Km(1D-myo-Inositol 1-phosphate) 7e-05 ± 1e-05 M
  - H2O + 1D-myo-Inositol 1-phosphate => myo-Inositol + Phosphate; recombinant; pH 8, 37 °C; Km(1D-myo-Inositol 1-phosphate) 6.4e-05 ± 3e-06 M, concentration(Mg2+) 0.006 M, concentration(1D-myo-Inositol 1-phosphate) 3e-05 to 0.002 M, Vmax 0.000115 ± 1.667e-06 mol s^-1 g^-1
Homo sapiens: inositol-phosphate phosphatase (EC 3.1.3.25).
  - H2O + 1D-myo-Inositol 1-phosphate => myo-Inositol + Phosphate; rate law Michaelis-Menten; recombinant; pH 8, 37 °C; Km(1D-myo-Inositol 1-phosphate) 7.5e-05 ± 3e-06 M, Vmax 0.0006133 ± 1.667e-05 mol s^-1 g^-1, concentration(1D-myo-Inositol 1-phosphate) 0.0002 to 0.001 M
  - H2O + 1D-myo-Inositol 1-phosphate => Phosphate + myo-Inositol; rate law Competitive inhibition; recombinant; pH 8, 37 °C; Ki(Phosphate) 0.00014 M
  - 1D-myo-Inositol 1-phosphate + H2O => Phosphate + myo-Inositol; rate law Uncompetitive inhibition; recombinant; pH 8, 37 °C; Ki(Li+) 0.0003 M
Homo sapiens: inositol-phosphate phosphatase (EC 3.1.3.25), IMPA1 (P29218). Source: cDNA cloning of human and rat brain myo-inositol monophosphatase. Expression and characterization of the human recombinant enzyme (PMID 1377913).
  - H2O + 1D-myo-Inositol 1-phosphate => myo-Inositol + Phosphate; tissue hippocampus; inhibited by (1S)-phosphoryloxy-(2R,4S)-dihydroxycyclohexane; rate law Competitive inhibition; recombinant; pH 8, 37 °C; Ki((1S)-phosphoryloxy-(2R,4S)-dihydroxycyclohexane) 2.7e-06 M
Homo sapiens: inositol-phosphate phosphatase (EC 3.1.3.25), IMPA1 (P29218). Source: The contribution of lysine-36 to catalysis by human myo-inositol monophosphatase (PMID 8718889).
  - H2O + 1D-myo-Inositol 1-phosphate => Phosphate + myo-Inositol; cofactor Mg2+; rate law Hill Cooperativity; recombinant; pH 7.5, 37 °C; kcat 22 ± 3 s^-1, Ki(Mg2+) 0.0013 ± 0.0004 M, concentration(1D-myo-Inositol 1-phosphate) 0.0005 M, S_half(Mg2+) 0.00023 ± 4e-05 M, Hill coefficient(Mg2+) 1.8 ± 0.3
  - H2O + 1D-myo-Inositol 1-phosphate => myo-Inositol + Phosphate; cofactor Mg2+
  - H2O + 1D-myo-Inositol 1-phosphate => myo-Inositol + Phosphate; inhibited by Ca2+; cofactor Mg2+; rate law Uncompetitive inhibition; recombinant; pH 7.5, 37 °C; Km(1D-myo-Inositol 1-phosphate) 9e-05 ± 6e-06 M, concentration(1D-myo-Inositol 1-phosphate) 5e-05 to 0.0005 M, concentration(Mg2+) 0.0005 M, concentration(unknown compound) 7e-09 M, Ki(Ca2+) 4.1e-06 ± 3e-07 M, Vmax 7.4e-08 ± 2e-09 M s^-1, concentration(Ca2+) 0 to 5e-05 M
  - H2O + 1D-myo-Inositol 1-phosphate => myo-Inositol + Phosphate; inhibited by Ca2+; cofactor Mg2+
  - 1D-myo-Inositol 1-phosphate + H2O => Phosphate + myo-Inositol; inhibited by Li+; cofactor Mg2+; rate law Uncompetitive inhibition; recombinant; pH 7.5, 37 °C; Ki(Li+) 0.00017 ± 1e-05 M, concentration(Mg2+) 0.0005 M, concentration(Li+) 0 to 0.0015 M, Km(1D-myo-Inositol 1-phosphate) 9.5e-05 ± 7e-06 M, concentration(1D-myo-Inositol 1-phosphate) 5e-05 to 0.0005 M, concentration(unknown compound) 9e-09 M, Vmax 8.3e-08 ± 2e-09 M s^-1
  - H2O + 1D-myo-Inositol 1-phosphate => myo-Inositol + Phosphate; inhibited by Li+; cofactor Mg2+
  - H2O + 1D-myo-Inositol 1-phosphate => Phosphate + myo-Inositol; cofactor Mg2+; recombinant; pH 7.5, 37 °C; Km(1D-myo-Inositol 1-phosphate) 7e-05 ± 1e-05 M, concentration(1D-myo-Inositol 1-phosphate) 5e-05 to 0.0005 M, concentration(Mg2+) 0.0005 M, kcat 22 ± 3 s^-1
  - H2O + 1D-myo-Inositol 1-phosphate => Phosphate + myo-Inositol; cofactor Mg2+
  - 1D-myo-Inositol 1-phosphate + H2O => myo-Inositol + Phosphate; cofactor Mg2+
  - 1D-myo-Inositol 1-phosphate + H2O => Phosphate + myo-Inositol; cofactor Mg2+
Lilium longiflorum: inositol-phosphate phosphatase (EC 3.1.3.25). Source: myo-Inositol-1-Phosphatase from the Pollen of Lilium longiflorum Thunb (PMID 16662572).
  - H2O + 1D-myo-Inositol 1-phosphate => Phosphate + myo-Inositol; tissue pollen; cofactor Mg2+; pH 8.5, 37 °C; concentration(Mg2+) 0.004 M, Km(1D-myo-Inositol 1-phosphate) 7.8e-05 M
Methanocaldococcus jannaschii: inositol-phosphate phosphatase (EC 3.1.3.25).
  - H2O + 1D-myo-Inositol 1-phosphate => Phosphate + myo-Inositol; pH 8, 50 °C; kcat 1.5 s^-1
Methanocaldococcus jannaschii: inositol-phosphate phosphatase (EC 3.1.3.25), suhB (Q57573). Source: MJ0109 is an enzyme that is both an inositol monophosphatase and the missing archaeal fructose-1,6-bisphosphatase (PMID 11062561).
  - 1D-myo-Inositol 1-phosphate + H2O => Phosphate + myo-Inositol; pH 8, 85 °C; Km(1D-myo-Inositol 1-phosphate) 9.1e-05 ± 1.6e-05 M, kcat 4.2 ± 0.2 s^-1
Rattus norvegicus: inositol-phosphate phosphatase (EC 3.1.3.25). Source: Dephosphorylation of 1D-myo-inositol 1,4-bisphosphate in rat liver (PMID 2848493).
  - H2O + 1D-myo-Inositol 1-phosphate => myo-Inositol + Phosphate; tissue liver; pH 7.2, 37 °C; Km(1D-myo-Inositol 1-phosphate) 0.0001 M
  - H2O + 1D-myo-Inositol 1-phosphate => myo-Inositol + Phosphate; tissue liver; inhibited by Li+; IC50(Li+) 0.01 M, concentration(1D-myo-Inositol 1-monophosphate) 1e-08 to 5e-08 M
  - H2O + 1D-myo-Inositol 1-phosphate => Phosphate + myo-Inositol; tissue liver; unimolecular rate constant 0.081 ± 0.009 s^-1, concentration(1D-myo-Inositol 1-monophosphate) 1e-08 to 5e-08 M
Saccharomyces cerevisiae: inositol-phosphate phosphatase (EC 3.1.3.25).
  - H2O + 1D-myo-Inositol 1-phosphate => Phosphate + myo-Inositol; rate law Michaelis-Menten; recombinant; pH 7.6, 30 °C; Km(1D-myo-Inositol 1-phosphate) 8e-05 M, concentration(unknown compound) 0.001 mg/ml, concentration(1D-myo-Inositol 1-phosphate) 5e-05 to 0.001 M, concentration(Mg2+) 0.004 M
  - 1D-myo-Inositol 1-phosphate + H2O => Phosphate + myo-Inositol; rate law Michaelis-Menten; recombinant; pH 7.6, 30 °C; Km(1D-myo-Inositol 1-phosphate) 0.00012 M, concentration(Mg2+) 0.004 M, concentration(unknown compound) 0.001 mg/ml, concentration(1D-myo-Inositol 1-phosphate) 5e-05 to 0.001 M
Thermotoga maritima: inositol-phosphate phosphatase (EC 3.1.3.25).
  - H2O + 1D-myo-Inositol 1-phosphate => Phosphate + myo-Inositol; pH 8, 95 °C; kcat 207 ± 5 s^-1, Km(1D-myo-Inositol 1-phosphate) 0.00013 ± 1e-05 M